Pathway figure: Two pathways for the biosynthesis of VLCPUFAs in Thraustochytrium sp
Paper: Biosynthetic mechanism of very long chain polyunsaturated fatty acids in Thraustochytrium sp. 26185. Dauenpen Meesapyodsuk, et al. J Lipid Res. 2016 Oct;57(10):1854-1864. PMC5036366, F1

Caption: Two pathways for the biosynthesis of VLCPUFAs in Thraustochytrium sp. 26185. A: Aerobic pathway for biosynthesis of VLCPUFAs. The biosynthesis of VLCPUFAs in the aerobic pathway starts with 18:0 and goes through alternating desaturation and elongation steps. Three highlighted desaturases (Δ12, Δ6, and ω3) were new enzymes identified and functionally characterized by this study. The rest of the enzymes in the pathway were cloned and characterized previously from the species. No Δ9 desaturase sequence was detected in the Thraustochytrium genome and feed experiments did not observe the activity in the species. One Δ12 desaturase sequence was detected in the genome, however little activity was observed when it was expressed in yeast. In addition, feed experiments did not observe any Δ12 desaturation activity in vivo. B: Anaerobic pathway for biosynthesis of VLCPUFAs. The biosynthesis of VLCPUFAs in the anaerobic pathway starts with acetate and proceeds with reiterative cycles of four reactions: condensation by KS, ketoreduction (KR), dehydration (DH), and enoylreduction (ER). However, the synthesis may omit the certain last step of a full cycle, causing a double bond to be retained in the acyl chain.
